VMA11 (SGD:S000006155)
Organism: Saccharomyces cerevisiae S288C
Type: Gene Ontology causal activity model

Annotated activities:
- VMA11 acts in vacuolar acidification [PMID 9442887]
- VMA11 has proton-transporting ATPase activity, rotational mechanism [PMID 10224039]
Other statements:
- VMA11 (located in cell periphery) [PMID 26928762]
- VMA11 (located in fungal-type vacuole membrane) [PMID 26928762]
- VMA11 (located in fungal-type vacuole) [PMID 11853670]
- VMA11 (located in membrane) [PMID 15252052]
- VMA11 (part of vacuolar proton-transporting V-type ATPase, V0 domain) [PMID 9442887]